Candidate Homo sapiens genes, from OCR of the figure and alias matching: PTEN, CDK4, GAPDH, CCND1

Caption: Lnc-GAN1 repressed cell proliferation through cell cycle signaling pathway. a KEGG pathway analysis of differentially expressed genes that were generated by the SurePrint G3 Human Microarray analysis of A549-NC and A549-lnc-GAN1 stable cells indicates that cell cycle signaling pathway is involved in lnc-GAN1 inhibiting NSCLC progression. b Overexpressed lnc-GAN1 elevates PTEN protein and decreases Cyclin D1 and CDK4 proteins in A549 and H460 cells, while lnc-GAN1 downregulation has the opposite effects in H1299 and H1650 cells. c Molecular mechanism of lnc-GAN1
Paper: Lnc-GAN1 expression is associated with good survival and suppresses tumor progression by sponging mir-26a-5p to activate PTEN signaling in non-small cell lung cancer. Rui-Qi Wang, et al. J Exp Clin Cancer Res. 2021;40:9. PMC7786923, F8
Pathway figure: Lnc-GAN1 repressed cell proliferation through cell cycle signaling pathway
